Relations of Homo sapiens 1-phosphatidyl-1D-myo-inositol 3-phosphate in HumanCyc, through Pathway Commons
These relations were computed from reaction records, so a cited paper may support only one of the underlying steps.

1-phosphatidyl-1D-myo-inositol 3-phosphate is used to produce 1-phosphatidyl-1D-myo-inositol 3,4-bisphosphate.